One subsystem of OptFlux repository model iMF721, a genome-scale metabolic model of an organism that the file does not name: 1 reaction and 1 gene.
The model file names no subsystems; reactions are grouped by the subsystem or pathway that their identifiers have in BiGG, VMH, KEGG or MetaCyc, so a group may be only a fragment of its pathway.

- H2O + PPi → 2 Phosphate + 2 H+ in the cytosol. Pyrophosphate phosphohydrolase (EC 3.6.1.1), encoded by PSHAa0445.

Subsystem: (aminomethyl)phosphonate degradation